Organism: Homo sapiens
Assembly: Heterotrimer

Components:
EPO (Erythropoietin, UniProt P01588), 1 copy
EPOR (Erythropoietin receptor, UniProt P19235), 2 copies

PDB structures: 1EER, 1CN4
Evidence: physical interaction evidence used in manual assertion (ECO:0000353); intact:EBI-1027385
References: PMID 9774108

Complex: Erythropoietin receptor-ligand complex
Complex Portal accession: CPX-26531

Class I cytokine receptor-ligand complex essential for the production of erythrocytes in the bone marrow. Signal transduction is initiated by associated Janus kinase (JAK) proteins.

Gene Ontology: receptor complex (GO:0043235); erythropoietin receptor activity (GO:0004900); erythropoietin-mediated signaling pathway (GO:0038162)